A compound

## Properties
  Formula: C28H36O10
  Exact mass: 532.2308
  Mol weight: 532.58

## Classification
  Phytochemical compounds > Terpenoids > Triterpenoids (C30) > Others

The compound described above: 12alpha-Hydroxyamoorstatin
KEGG compound C08767

## Cross-references
  CAS: 71590-47-1
  PubChem: 10960
  ChEBI: 748
  KNApSAcK: C00003715
  NIKKAJI: J2.766.920D
